# (±)-cis-H2-PAT
Type: synthetic organic

Targets:
1. H1 receptor [HRH1] (antagonist; pKi 8.1-8.2; human; PMID 12065734)
2. H1 receptor [HRH1] (antagonist; pKi 7.8-7.9; human; PMID 12065734)